Automatic matches of the figure's words to Homo sapiens gene names (unchecked): WNT1, WNT2, WNT2B, WNT3, WNT3A, WNT4, WNT6, WNT7A, WNT7B, WNT8A, WNT8B, WNT9A, WNT9B, WNT10A, WNT10B, WNT11, WNT16, WNT5A, WNT5B, TRBV20OR9-2, TRA, TRB, TRD, TRG, TGFB1, TGFB2, TGFB3, GSK3B, CTNNB1, MAPK1, MAPK3, MAPK11, MAPK12, MAPK13, MAPK14, MAPK8, MAPK9, MAPK10, EPHB2, ERCC2, ERCC3, GTF2H1, GTF2H2, GTF2H3, GTF2H4, GTF2H5, MYC, MAX, ERVW-4, GSK3A

Caption: A. The MYC protooncogene is depicted downstream of receptor signal transduction pathways, which elicit positive or negative regulation of the MYC gene. MYC produces the transcription factor Myc, which dimerizes with Max and bind target DNA sequences or E-boxes (with the sequence 5′-CANNTG-3′) to regulate transcription of genes involved in cell growth and proliferation. The WNT pathway is depicted with APC negatively regulating β-catenin, which upon nuclear translocation participates in the transactivation of MYC, such that loss of APC results in constitutive oncogenic MYC expression. B. When MYC is deregulated, by gene amplication, chromosomal translocation or loss of upstream regulators, such as APC, acute sustained oncogenic MYC expression results in checkpoint activation p53 or Arf. Loss of checkpoint regulation through mutations of p53 or Arf, for example, uncloaks MYC’s full tumorigenic potential.
Paper: MYC on the Path to Cancer. Chi V. Dang. Cell. ;149(1):22-35. PMC3345192, F1a
Pathway figure: MYC on the Path to Cancer
